Reactions with no subsystem in Corynebacterium striatum (part 3 of 7)
Subsystem of iCstr1116FB23 (BioModels MODEL2304270004), a genome-scale metabolic model of Corynebacterium striatum. It holds 1079 reactions and 422 genes.

279. L-Lactate dehydrogenase (ubiquinone), EC 1.1.2.3
   L-Lactate + Ubiquinone-8 => Pyruvate + Ubiquinol-8  (default)
   Genes: I6I73_03740 or (I6I73_02505 and I6I73_02510 and I6I73_02515)
   MetaNetX MNXR101273

280. Lactate-quinone oxidoreductase
   L-Lactate + Menaquinone 7 => Menaquinol 7 + Pyruvate  (default)
   Genes: I6I73_12235

281. Menaquinol oxidase  71 protons
   2 H+ + Menaquinol 7 + 0.5 O2 => H2O + 2 H+ + Menaquinone 7  (default)
   MetaNetX MNXR97037

282. Malate dehydrogenase (menaquinone 7 as acceptor)
   L-Malate + Menaquinone 7 => Menaquinol 7 + Oxaloacetate  (default)
   Genes: I6I73_12235

283. Oxaloacetate decarboxylase sodium pump
   H+ + 2 Sodium + Oxaloacetate => CO2 + 2 Sodium + Pyruvate  (default)
   MetaNetX MNXR102098

284. Fatty acid synthase  n C161
   4 H+ + Malonyl CoA + 3 NADPH + O2 + Tetradecanoate (n-C14:0) => CO2 + CoA + 3 H2O + Hexadecenoate (n-C16:1) + 3 NADP+  (default)
   Genes: I6I73_10170
   MetaNetX MNXR99400

285. Pyruvate dehydrogenase (dihydrolipoamide dehydrogenase) reversible, EC 1.8.1.4
   Dihydrolipoamide + NAD+ => H+ + Lipoamide + NADH  (default)
   Genes: I6I73_06365
   Rhea 33059, 33060; KEGG R01698; MetaNetX MNXR100066

286. Oxoglutarate dehydrogenase (lipoamide), EC 1.2.4.2
   2-Oxoglutarate + H+ + Lipoamide <=> CO2 + S Succinyldihydrolipoamide  (default)
   Genes: I6I73_02690
   MetaNetX MNXR95657

287. Oxoglutarate dehydrogenase (dihydrolipoamide S-succinyltransferase), EC 2.3.1.61
   CoA + S Succinyldihydrolipoamide => Dihydrolipoamide + Succinyl-CoA  (default)
   Genes: I6I73_11445
   MetaNetX MNXR95656

288. Malate dehydrogenase (menaquinone 8 as acceptor)
   L-Malate + Menaquinone 8 => Menaquinol 8 + Oxaloacetate  (default)
   Genes: I6I73_12235
   Rhea 29087, 29088; MetaNetX MNXR101441

289. Superoxide dismutase, EC 1.15.1.1
   2 H+ + 2 Superoxide anion => Hydrogen peroxide + O2  (default)
   Genes: I6I73_08660
   Rhea 20696, 20697; KEGG R00275; MetaNetX MNXR104498

290. Nitrious oxide transport via diffusion (extracellular to periplasm)
   Nitrous oxide (n2o_e) <=> Nitrous oxide (n2o_p)  (default)
   MetaNetX MNXR101797

291. Nitrite transport, extracellular
   Nitrite (no2_c) <=> Nitrite (no2_e)  (default)
   Genes: I6I73_05570
   Rhea 28983, 28984; MetaNetX MNXR101912

292. Nitrite transport in via proton symport, reversible
   H+ (h_e) + Nitrite (no2_e) => H+ (h_c) + Nitrite (no2_c)  (default)
   Genes: I6I73_05570
   MetaNetX MNXR101984

293. Nitrate transport in via nitrite antiport (periplasm)
   Nitrite (no2_c) + Nitrate (no3_p) => Nitrite (no2_p) + Nitrate (no3_c)  (default)
   Genes: I6I73_02420
   Rhea 28743, 28744; MetaNetX MNXR101995

294. Nitrite transport in via proton symport, reversible (periplasm)
   H+ (h_p) + Nitrite (no2_p) => H+ (h_c) + Nitrite (no2_c)  (default)
   Genes: I6I73_02420
   MetaNetX MNXR101984

295. Nitrite Reductase (Ubiquinole-8, periplasm)
   2 H+ + Nitrite + 3 Ubiquinol-8 => 2 H2O + Ammonium + 3 Ubiquinone-8  (default)
   Genes: I6I73_02895
   Rhea 29155, 29156; MetaNetX MNXR102064

296. Nitrate reductase (Ubiquinol-8)
   2 H+ + Nitrate + Ubiquinol-8 => H2O + 2 H+ + Nitrite + Ubiquinone-8  (default)
   Genes: I6I73_02440 or (I6I73_02425 and I6I73_02430 and I6I73_02435 and I6I73_02440)
   Rhea 29147, 29148; MetaNetX MNXR101986

297. Succintate transport via proton symport (3 H) (periplasm)
   3 H+ (h_p) + Succinate (succ_p) => 3 H+ (h_c) + Succinate (succ_c)  (default)
   Genes: I6I73_01160 or I6I73_01410
   MetaNetX MNXR104621

298. Succinate:malate antiporter (periplasm)
   L-Malate (mal__L_p) + Succinate (succ_c) <=> L-Malate (mal__L_c) + Succinate (succ_p)  (default)
   Genes: I6I73_01160 or I6I73_05935
   Rhea 29327, 29328; MetaNetX MNXR97456

299. Malate dehydrogenase (ubiquinone 8 as acceptor)
   L-Malate + Ubiquinone-8 => Oxaloacetate + Ubiquinol-8  (default)
   Genes: I6I73_12235
   Rhea 29083, 29084; MetaNetX MNXR101440

300. Succinate:D-tartrate antiporter (periplasm)
   Succinate (succ_c) + D-tartrate (tartr__D_p) <=> Succinate (succ_p) + D-tartrate (tartr__D_c)  (default)
   Genes: I6I73_01160
   Rhea 34763, 34764; MetaNetX MNXR104642

301. Hydrolysis of Leucylleucine in the small intestine for cellular uptake, EC 3.4.13
   H2O + Leucylleucine <=> 2 L-Leucine  (default)
   Genes: I6I73_11455
   MetaNetX MNXR101050

302. L-leucine transport in via sodium symport
   L-Leucine (leu__L_p) + Sodium (na1_p) <=> L-Leucine (leu__L_c) + Sodium (na1_c)  (default)
   Rhea 29263, 29264; MetaNetX MNXR101056

303. Phospho-threonine phosphatase
   H2O + L-Threonine O-3-phosphate <=> Phosphate + L-Threonine  (default)

304. L-threonine efflux transport via proton antiport (periplasm)
   H+ (h_p) + L-Threonine (thr__L_c) => H+ (h_c) + L-Threonine (thr__L_p)  (default)
   Genes: I6I73_07135 or I6I73_10825 or I6I73_05265
   Rhea 28995, 28996; MetaNetX MNXR104851

305. L-threonine transport via ABC system (periplasm)
   ATP + H2O + L-Threonine => ADP + H+ + Phosphate + L-Threonine  (default)
   Genes: I6I73_00480
   MetaNetX MNXR104849

306. 5-Dehydro-D-gluconate transport (transport mechanism unknown - evidence from biolog data)
   5-Dehydro-D-gluconate (5dglcn_e) <=> 5-Dehydro-D-gluconate (5dglcn_c)  (default)

307. 5-Dehydro-D-gluconate transport via diffusion (extracellular to periplasm)
   5-Dehydro-D-gluconate (5dglcn_e) <=> 5-Dehydro-D-gluconate (5dglcn_p)  (default)
   MetaNetX MNXR95067

308. 5-Dehydro-D-gluconate transport via proton symport, reversible (periplasm)
   5-Dehydro-D-gluconate (5dglcn_p) + H+ (h_p) => 5-Dehydro-D-gluconate (5dglcn_c) + H+ (h_c)  (default)
   Genes: I6I73_04495
   Rhea 28819, 28820; MetaNetX MNXR95066

309. 6 acetylthiohexanoic acid transport via diffusion  extracellular to periplasm
   6 acetylthiohexanoic acid + H+ => 6 acetylthiohexanoic acid  (default)

310. Fatty acid  CoA ligase  6 acetylthiohexanoate transport via vectoral Co A coupling
   6 acetylthiohexanoic acid + ATP + CoA + H+ + H+ => 6 Acetylthiohexanoyl CoA + AMP + Diphosphate  (default)

311. Acyl CoA dehydrogenase  6 acetylthiohexanoyl CoA
   6 Acetylthiohexanoyl CoA + FAD <=> 6 acetylthiohex 2 enoyl CoA + FADH2 + 2 H+  (default)

312. 3 hydroxyacyl CoA dehydratase  3 hydroxy 6 acetylthiohexanoyl CoA
   6 acetylthiohex 2 enoyl CoA + H2O <=> 3 Hydroxy 6 acetylthiohexanoyl CoA  (default)
   Genes: I6I73_03365

313. 3 hydroxyacyl CoA dehydrogenase  3 oxo 6acetylthiohexanoyl CoA
   3 Hydroxy 6 acetylthiohexanoyl CoA + NAD+ => 3 Oxo 6 acetylthiohexanoyl CoA + H+ + NADH  (default)
   Genes: I6I73_03340

314. Acetyl CoA C acyltransferase  3 oxo 6 acetylthiohexanoyl CoA
   3 Oxo 6 acetylthiohexanoyl CoA + CoA => 4 Acetylthiobutanoyl CoA + Acetyl-CoA  (default)

315. Acyl CoA dehydrogenase  4 acetylthiobutanoyl CoA
   4 Acetylthiobutanoyl CoA + FAD <=> 4 acetylthiobut 2 enoyl CoA + FADH2 + 2 H+  (default)

316. 3 hydroxyacyl CoA dehydratase  3 hydroxy 4 acetylthiobutanoyl CoA
   4 acetylthiobut 2 enoyl CoA + H2O <=> 3 Hydroxy 4 acetylthiobutanyl CoA  (default)
   Genes: I6I73_03365

317. 3 Hydroxy 4 Acetylthiobutanoyl CoA Hydrolase
   3 Hydroxy 4 acetylthiobutanyl CoA + H2O + H+ => 3 Hydroxy 4 acetylthiobutanoic acid + CoA  (default)
   Genes: I6I73_00665

318. S 3 Hydroxyacetylthio acid transport diffusion C40   periplasm
   3 Hydroxy 4 acetylthiobutanoic acid (3h4atb_p) <=> 3 Hydroxy 4 acetylthiobutanoic acid (3h4atb_c)  (default)

319. ABG4t2
   4-aminobenzoate-glutamate (abg4_e) + H+ (h_e) => 4-aminobenzoate-glutamate (abg4_c) + H+ (h_c)  (default)
   Genes: I6I73_03955

320. 4 aminobutyrate reversible transport in via proton symport
   4-Aminobutanoate (4abut_e) + H+ (h_e) => 4-Aminobutanoate (4abut_c) + H+ (h_c)  (default)
   Genes: I6I73_02785
   Rhea 28915, 28916; MetaNetX MNXR94994

321. 4-aminobutyrate transport via diffusion (extracellular to periplasm)
   4-Aminobutanoate (4abut_e) <=> 4-Aminobutanoate (4abut_p)  (default)
   Rhea 35035, 35036; MetaNetX MNXR94993

322. GABA transport via ABC system  periplasm
   4-Aminobutanoate + ATP + H2O => 4-Aminobutanoate + ADP + H+ + Phosphate  (default)
   Genes: I6I73_00480

323. 4-aminobutyrate transport in via proton symport (periplasm)
   4-Aminobutanoate (4abut_p) + H+ (h_p) => 4-Aminobutanoate (4abut_c) + H+ (h_c)  (default)
   Genes: I6I73_02775
   Rhea 28915, 28916; MetaNetX MNXR94994

324. N-Acetyl-D-glucosamine transport via PEP:Pyr PTS
   N-Acetyl-D-glucosamine + Phosphoenolpyruvate => N-Acetyl-D-glucosamine 6-phosphate + Pyruvate  (default)
   Genes: I6I73_09245 or (I6I73_00165 and I6I73_00180)
   MetaNetX MNXR95253

325. Acyl CoA dehydrogenase  dodecanoyl CoA
   Dodecanoyl CoA n C120CoA + NAD+ <=> H+ + NADH + Trans-Dodec-2-enoyl-CoA  (default)
   MetaNetX MNXR95314

326. ACTD_1
   Diacetyl + NADH + H+ => R Acetoin + NAD+  (default)
   Genes: I6I73_10625

327. Acetoin dehydrogenase
   R Acetoin + CoA + NAD+ => Acetaldehyde + Acetyl-CoA + H+ + NADH  (default)
   Genes: I6I73_03330
   MetaNetX MNXR95420

328. Acetoin efflux  via ABC system
   R Acetoin + ATP + H2O => R Acetoin + ADP + H+ + Phosphate  (default)
   Genes: I6I73_09935 and I6I73_12365 and I6I73_05220
   MetaNetX MNXR95425

329. Acetoin transport via ABC system
   R Acetoin + ATP + H2O => R Acetoin + ADP + H+ + Phosphate  (default)
   Genes: I6I73_05220 or (I6I73_09935 and I6I73_12365 and I6I73_05220)
   MetaNetX MNXR95424

330. ARSR
   R Acetoin <=> S-acetoin  (default)

331. R R  butanediol dehydrogenase, EC 1.1.1.4
   R R 2 3 Butanediol + NAD+ <=> R Acetoin + H+ + NADH  (default)
   Genes: I6I73_06260
   MetaNetX MNXR96327

332. Acetate transport via diffusion (extracellular to periplasm)
   Acetate (ac_e) <=> Acetate (ac_p)  (default)
   Rhea 27814, 27815; MetaNetX MNXR95431

333. Acetate reversible transport via proton symport (periplasm)
   Acetate (ac_p) + H+ (h_p) => Acetate (ac_c) + H+ (h_c)  (default)
   Genes: I6I73_03810
   MetaNetX MNXR95429

334. Na+/Acetate symport (periplasm)
   Acetate (ac_p) + Sodium (na1_p) => Acetate (ac_c) + Sodium (na1_c)  (default)
   Genes: I6I73_03810
   MetaNetX MNXR95430

335. (S)-alpha-hydroxyglutarate dehydrogenase, EC 1.1.1.272, 1.1.1.399
   (S)-2-Hydroxyglutarate + NAD+ <=> 2-Oxoglutarate + H+ + NADH  (default)
   Genes: I6I73_08205
   MetaNetX MNXR95630

336. Cadaverine aminotranferase
   1,5-Diaminopentane + 2-Oxoglutarate => L-Glutamate + H2O + Piperideine  (default)
   MetaNetX MNXR97139

337. Piperideine dehydrogenase, EC 1.5.1
   2 H2O + NAD+ + Piperideine => 5-Aminopentanoate + 2 H+ + NADH  (default)
   MetaNetX MNXR103138

338. MNXR84838
   2-Oxoglutarate + CoA + 2 Oxidized ferredoxin => CO2 + 2 Reduced ferredoxin + 3 H+ + Succinyl-CoA  (default)
   Genes: I6I73_02690

339. HMEDS
   2-C-methyl-D-erythritol 2,4-cyclodiphosphate + 2 Reduced ferredoxin + 6 H+ => 2 Oxidized ferredoxin + H2O + Hmbpp c  (default)
   Genes: I6I73_12210

340. HMEDR
   Hmbpp c + NADH => H2O + Isopentenyl diphosphate + NAD+ + 2 H+  (default)
   Genes: I6I73_02995

341. DCPDPS
   Farnesyl diphosphate + 7 Isopentenyl diphosphate + H+ => (E,E,E,E,E,E,E,Z,Z) Decaprenyl diphosphate + 7 Diphosphate  (default)
   MetaNetX MNXR97190

342. UDPDPS2
   (E,E,E,E,E,E,E,Z,Z) Decaprenyl diphosphate + Isopentenyl diphosphate => Diphosphate + Undecaprenyl diphosphate  (default)
   Genes: I6I73_11070
   MetaNetX MNXR105053

343. IPDPUDCT
   Geranylgeranyl diphosphate + 7 Isopentenyl diphosphate + H+ => 7 Diphosphate + Undecaprenyl diphosphate  (default)
   Genes: I6I73_11070

344. Undecaprenyl-diphosphate synthase
   All trans Decaprenyl diphosphate + Isopentenyl diphosphate + H+ => Diphosphate + Undecaprenyl diphosphate  (default)
   Genes: I6I73_11070
   MetaNetX MNXR105052

345. 2 oxoglutarate decarboxylase, EC 4.1.1.71
   2-Oxoglutarate + H+ => CO2 + Succinic semialdehyde  (default)
   Genes: I6I73_02690 or I6I73_04325 or I6I73_05915
   Rhea 10524, 10525; KEGG R00272; MetaNetX MNXR102243

346. Ai2 transport, outer membrane
   (2R,4S)-2-methyl-2,3,3,4-tetrahydroxytetrahydrofuran (mththf_e) <=> (2R,4S)-2-methyl-2,3,3,4-tetrahydroxytetrahydrofuran (mththf_p)  (default)

347. Dipeptide transport via ABC system ala-gln
   Ala-Gln + ATP + H2O => ADP + Ala-Gln + H+ + Phosphate  (default)
   Genes: I6I73_10620

348. Dipeptide transport via ABC system ala-gly
   L-alanylglycine + ATP + H2O => ADP + L-alanylglycine + H+ + Phosphate  (default)
   Genes: I6I73_10620

349. L Alaninylhistidine transport via diffusion  extracellular to periplasm
   L alaninylhistidine (alahis_e) <=> L alaninylhistidine (alahis_p)  (default)

350. L Alaninylhistidine  Ala His  transport via ABC system  periplasm
   L alaninylhistidine + ATP + H2O => ADP + L alaninylhistidine + H+ + Phosphate  (default)
   Genes: (I6I73_10915 and I6I73_10920) or (I6I73_10915 and I6I73_10920 and I6I73_10925)

351. Aminopeptidase  Ala His
   L alaninylhistidine + H2O => L-Alanine + L-Histidine  (default)
   Genes: I6I73_11455

352. Dipeptide transport via ABC system ala-his
   Ala-His + ATP + H2O => ADP + Ala-His + H+ + Phosphate  (default)
   Genes: I6I73_10620

353. Dipeptide transport via ABC system ala-leu
   Ala-Leu + ATP + H2O => ADP + Ala-Leu + H+ + Phosphate  (default)
   Genes: I6I73_10620

354. Aminopeptidase  Ala Leu
   Ala-Leu + H2O => L-Alanine + L-Leucine  (default)
   Genes: I6I73_11455

355. L Alaninylleucine transport via diffusion  extracellular to periplasm
   Ala-Leu <=> L alaninylleucine  (default)

356. L Alaninylleucine  Ala Leu  transport via ABC system  periplasm
   L alaninylleucine + ATP + H2O => ADP + Ala-Leu + H+ + Phosphate  (default)
   Genes: (I6I73_10915 and I6I73_10920) or (I6I73_10915 and I6I73_10920 and I6I73_10925)

357. L Alaninylthreonine transport via diffusion  extracellular to periplasm
   L alaninylthreonine (ala_L_Thr__L_e) <=> L alaninylthreonine (ala_L_Thr__L_p)  (default)

358. L Alaninylthreonine  Ala thr  transport via ABC system  periplasm
   L alaninylthreonine + ATP + H2O => ADP + L alaninylthreonine + H+ + Phosphate  (default)
   Genes: (I6I73_10915 and I6I73_10920) or (I6I73_10915 and I6I73_10920 and I6I73_10925)

359. Aminopeptidase  Ala Thr
   L alaninylthreonine + H2O => L-Alanine + L-Threonine  (default)
   Genes: I6I73_11455

360. Dipeptide transport via ABC system ala-thr
   Ala-L-Thr-L + ATP + H2O => ADP + Ala-L-Thr-L + H+ + Phosphate  (default)
   Genes: I6I73_10620

361. L Alaninyltryptophan transport via diffusion  extracellular to periplasm
   L alaninyltryptophan (alatrp_e) <=> L alaninyltryptophan (alatrp_p)  (default)

362. L Alaninyltryptophan  Ala Trp  transport via ABC system  periplasm
   L alaninyltryptophan + ATP + H2O => ADP + L alaninyltryptophan + H+ + Phosphate  (default)
   Genes: (I6I73_10915 and I6I73_10920) or (I6I73_10915 and I6I73_10920 and I6I73_10925)

363. Aminopeptidase  Ala Trp
   L alaninyltryptophan + H2O => L-Alanine + L-Tryptophan  (default)
   Genes: I6I73_11455

364. L-alanine transport via ABC system
   L-Alanine + ATP + H2O => ADP + L-Alanine + H+ + Phosphate  (default)
   Genes: I6I73_00480 or I6I73_00890 or I6I73_00885
   MetaNetX MNXR95703

365. L alanine reversible transport via proton symport
   L-Alanine (ala__L_e) + H+ (h_e) => L-Alanine (ala__L_c) + H+ (h_c)  (default)
   Genes: I6I73_10345 or I6I73_11955
   Rhea 29443, 29444; MetaNetX MNXR95704

366. Alanine-Sodium symporter
   L-Alanine (ala__L_e) + Sodium (na1_e) => L-Alanine (ala__L_c) + Sodium (na1_c)  (default)
   Genes: I6I73_09950 or I6I73_11955
   Rhea 29283, 29284; MetaNetX MNXR95692

367. Alcohol dehydrogenase (L-lactaldehyde), EC 1.1.1.21, 1.1.1.6, 1.1.1.78
   L-Lactaldehyde + NAD+ <=> H+ + Methylglyoxal + NADH  (default)
   KEGG R02531, R10715; MetaNetX MNXR95715

368. Aldehyde dehydrogenase  indole 3 acetaldehyde  NADP, EC 1.2.1.5
   H2O + Indole 3 acetaldehyde + NADP+ => 2 H+ + Indole 3 acetate + NADPH  (default)
   Genes: I6I73_08100 or I6I73_09120
   MetaNetX MNXR95746

369. Indole 3 acetic acid export  periplasm
   H+ (h_p) + Indole 3 acetate (ind3ac_c) => H+ (h_c) + Indole 3 acetate (ind3ac_p)  (default)

370. Indole 3 acetate transport  exterior
   Indole 3 acetate (ind3ac_p) <=> Indole 3 acetate (ind3ac_e)  (default)

371. Allantoate amidohydrolase, EC 3.5.3.9
   Allantoate + 2 H2O + 2 H+ => CO2 + 2 Ammonium + (-)-Ureidoglycolate  (default)
   Genes: I6I73_04440
   Rhea 32279, 32280; MetaNetX MNXR95768

372. Aldose reductase (acetol)
   Acetol cytosol + H+ + NADH => (R)-Propane-1,2-diol + NAD+  (default)
   MetaNetX MNXR95790

373. R Propane 1 2 diol dehydratase
   (R)-Propane-1,2-diol => H2O + Propanal  (default)
   MetaNetX MNXR94682

374. Aldehyde dehydrogenase (propanal, NADP)
   H2O + NADP+ + Propanal => 2 H+ + NADPH + Propionate (n-C3:0)  (default)
   Genes: I6I73_09120
   MetaNetX MNXR95754

375. Acetyl-CoA synthase (propionate), EC 6.2.1.17
   ATP + CoA + Propionate (n-C3:0) => AMP + Propanoyl-CoA + Diphosphate  (default)
   Genes: I6I73_03355
   MetaNetX MNXR95222

376. Propionate kinase, EC 2.7.2.15
   ADP + Propanoyl phosphate <=> ATP + Propionate (n-C3:0)  (default)
   Genes: I6I73_09255 or I6I73_09645
   MetaNetX MNXR95897

377. AMP nucleosidase, EC 3.2.2.4
   AMP + H2O => Adenine + Alpha-D-Ribose 5-phosphate  (default)
   Genes: I6I73_07245
   MetaNetX MNXR95827

378. Phosphoribosylpyrophosphate synthetase, EC 2.7.6.1
   ATP + Alpha-D-Ribose 5-phosphate <=> AMP + H+ + 5-Phospho-alpha-D-ribose 1-diphosphate  (default)
   Genes: I6I73_03250
   MetaNetX MNXR103215

379. NAPRTase (rev), EC 2.4.2.11
   H+ + Nicotinate + 5-Phospho-alpha-D-ribose 1-diphosphate <=> Nicotinate D-ribonucleotide + Diphosphate  (default)
   Genes: I6I73_10045
   Rhea 13393, 13394; MetaNetX MNXR101910

380. Ribose 5-phosphate phosphatase
   H2O + Alpha-D-Ribose 5-phosphate => Phosphate + D-Ribose  (default)
   Genes: I6I73_08760 or I6I73_01430 or I6I73_11245
   MetaNetX MNXR103410

381. Ribokinase, EC 2.7.1.15
   ATP + D-Ribose => ADP + H+ + Alpha-D-Ribose 5-phosphate  (default)
   Genes: I6I73_04530
   MetaNetX MNXR103431

382. Ribose-5-phosphate isomerase, EC 5.3.1.6
   Alpha-D-Ribose 5-phosphate <=> D-Ribulose 5-phosphate  (default)
   Genes: I6I73_10545
   MetaNetX MNXR104084

383. Ribulose-5-Phosphate Phosphatase
   H2O + D-Ribulose 5-phosphate => Phosphate + D-Ribulose  (default)
   Genes: I6I73_01430

384. D-ribulokinase (reversible)
   ATP + D-Ribulose => ADP + D-Ribulose 5-phosphate + H+  (default)

385. Transketolase, EC 2.2.1.1
   Alpha-D-Ribose 5-phosphate + D-Xylulose 5-phosphate <=> Glyceraldehyde 3-phosphate + Sedoheptulose 7-phosphate  (default)
   Genes: I6I73_01645
   MetaNetX MNXR104868

386. Glyceraldehyde-3-phosphate phosphatase
   Glyceraldehyde 3-phosphate + H2O => D-Glyceraldehyde + Phosphate  (default)
   Genes: I6I73_01430

387. Glyceraldehyde facilitated diffusion
   D-Glyceraldehyde (glyald_e) <=> D-Glyceraldehyde (glyald_c)  (default)
   Genes: I6I73_08750
   MetaNetX MNXR100311

388. D ribose transport out via ABC system
   ATP + H2O + D-Ribose => ADP + H+ + Phosphate + D-Ribose  (default)
   Genes: I6I73_10185 and I6I73_04670
   Rhea 29903; MetaNetX MNXR104035

389. D-ribose transport via ABC system, EC 3.6.3.17
   ATP + H2O + D-Ribose => ADP + H+ + Phosphate + D-Ribose  (default)
   Genes: I6I73_10180 or I6I73_04710 or (I6I73_10180 and I6I73_10185) or (I6I73_10185 and I6I73_04670) or (I6I73_04715 and I6I73_04725 and I6I73_04720)
   Rhea 29903; MetaNetX MNXR104034

390. Ribose transport via diffusion (extracellular to periplasm)
   D-Ribose (rib__D_e) <=> D-Ribose (rib__D_p)  (default)
   MetaNetX MNXR104036

391. D-ribose transport via ABC system (periplasm), EC 3.6.3.17
   ATP + H2O + D-Ribose => ADP + H+ + Phosphate + D-Ribose  (default)
   Genes: I6I73_10180 or I6I73_10185 or I6I73_03455
   Rhea 29903; MetaNetX MNXR104034

392. Ap4A synthetase, EC 2.7.7
   2 ATP + H+ => P1,P4-Bis(5'-adenosyl) tetraphosphate + Diphosphate  (default)
   Genes: I6I73_08370 or I6I73_09520
   Rhea 34935, 34936; MetaNetX MNXR95858

393. ARBT6Pt
   Arbutin 6-phosphate (arbt6p_e) <=> Arbutin 6-phosphate (arbt6p_c)  (default)

394. Arbutin transport via PEPPyr PTS
   Arbutin + Phosphoenolpyruvate => Arbutin 6-phosphate + Pyruvate  (default)
   Genes: I6I73_00165 and I6I73_00180
   Rhea 34943, 34944; MetaNetX MNXR95932

395. L-arginine transport via ABC system, EC 3.6.3.21
   L-Arginine + ATP + H2O => ADP + L-Arginine + H+ + Phosphate  (default)
   Genes: I6I73_00480 or I6I73_00890 or I6I73_00885 or (I6I73_00890 and I6I73_00885) or (I6I73_00090 and I6I73_00885)
   Rhea 29879, 29880; MetaNetX MNXR95952

396. Arginine/ornithine antiporter (periplasm)
   L-Arginine + L Ornithine <=> L-Arginine + L-Ornithine  (default)
   Genes: I6I73_03185
   Rhea 34991, 34992; MetaNetX MNXR95946

397. Arginine racemase
   L-Arginine <=> D-Arginine  (default)

398. D Amino acid dehydrogenase  arg D
   D-Arginine + FAD + H2O => 2-Oxoarginine + FADH2 + Ammonium + 2 H+  (default)
   Genes: I6I73_00325

399. ARGtiDF
   L-Arginine (arg__L_e) <=> L-Arginine (arg__L_c)  (default)
   Genes: I6I73_04355
   Rhea 32143, 32144; MetaNetX MNXR95951

400. Ornithine transport via ABC system (periplasm), EC 3.6.3.21
   ATP + H2O + L-Ornithine => ADP + H+ + L Ornithine + Phosphate  (default)
   Genes: I6I73_00885
   Rhea 29883, 29884; MetaNetX MNXR102222

401. L ornithine 5 monooxygenase
   NADH + O2 + L Ornithine => H2O + N5 hydroxyL ornithine + NAD+  (default)
   Genes: I6I73_07555

402. Ornithine cyclodeaminase
   L Ornithine => H+ + Ammonia + L-Proline  (default)
   Genes: I6I73_04235

403. PROR
   L-Proline <=> D-Proline  (default)

404. D Amino acid dehydrogenase  pro D
   FAD + D-Proline => 1-Pyrroline-2-carboxylate + FADH2 + 3 H+  (default)
   Genes: I6I73_00325

405. 1 Pyrroline 2 carboxylate cyclation
   5-Amino-2-oxopentanoate <=> 1-Pyrroline-2-carboxylate + H2O + H+  (default)
   Genes: none (spontaneous)

406. Delta1 piperideine 2 carboxylate reductase
   1-Pyrroline-2-carboxylate + 2 H+ + NADPH => NADP+ + L-Proline  (default)

407. ORNR
   L Ornithine => D-Ornithine  (default)

408. D Amino acid dehydrogenase  orn D
   FAD + H2O + D-Ornithine => 5-Amino-2-oxopentanoate + FADH2 + Ammonium + 2 H+  (default)
   Genes: I6I73_00325

409. Ornithine transport via diffusion
   L-Ornithine <=> L Ornithine  (default)
   Genes: I6I73_04355
   MetaNetX MNXR102223

410. Ornithine transport via diffusion (extracellular to periplasm)
   L-Ornithine (orn__L_e) <=> L-Ornithine (orn__L_p)  (default)
   MetaNetX MNXR102223

411. L-arginine transport via ABC system (periplasm), EC 3.6.3.21
   L-Arginine + ATP + H2O => ADP + L-Arginine + H+ + Phosphate  (default)
   Genes: I6I73_00105 or I6I73_00885 or (I6I73_00890 and I6I73_00885)
   Rhea 29879, 29880; MetaNetX MNXR95952

412. L-asparagine transport via ABC system
   L-Asparagine + ATP + H2O => ADP + L-Asparagine + H+ + Phosphate  (default)
   Genes: I6I73_00480 or I6I73_00890 or I6I73_00885
   MetaNetX MNXR96065

413. Arsenite transporter via sodium antiport (periplasm)
   Arsenite (aso3_c) + Sodium (na1_p) => Arsenite (aso3_p) + Sodium (na1_c)  (default)
   Genes: I6I73_10685
   MetaNetX MNXR96071

414. Arsenite transport via diffusion (extracellular to periplasm)
   Arsenite (aso3_e) <=> Arsenite (aso3_p)  (default)
   MetaNetX MNXR96073

415. Arsenite transport via diffusion (extracellular to cytoplasm)
   Arsenite (aso3_c) <=> Arsenite (aso3_e)  (default)

416. L-aspartate transport via ABC system, EC 3.6.3.21
   L-Aspartate + ATP + H2O => ADP + L-Aspartate + H+ + Phosphate  (default)
   Genes: I6I73_00480 or I6I73_00890 or I6I73_00885 or (I6I73_00890 and I6I73_00885)
   Rhea 29039, 29040; MetaNetX MNXR96103

417. L-aspartate transport via ABC system (periplasm), EC 3.6.3.21
   L-Aspartate + ATP + H2O => ADP + L-Aspartate + H+ + Phosphate  (default)
   Genes: I6I73_00090 or I6I73_00105 or (I6I73_00480 and I6I73_00090) or (I6I73_00090 and I6I73_00105)
   Rhea 29039, 29040; MetaNetX MNXR96103

418. L-asparate transport via proton symport (3 H) (periplasm)
   L-Aspartate (asp__L_p) + 3 H+ (h_p) => L-Aspartate (asp__L_c) + 3 H+ (h_c)  (default)
   Genes: I6I73_01160 or I6I73_01410
   MetaNetX MNXR96105

419. ATP amine hydrolysis (spontaneous), EC 3.5.4.17, 3.5.4.18
   ATP + H2O + H+ => ITP + Ammonium  (default)
   Genes: none (spontaneous)
   Rhea 13037, 13038; KEGG R00088; MetaNetX MNXR96130

420. Adentylate kinase (ITP)
   AMP + ITP <=> ADP + IDP  (default)
   Rhea 29867, 29868; MetaNetX MNXR95453

421. ATP synthase (four protons for one ATP) (periplasm), EC 3.6.3.14
   ADP + 4 H+ + Phosphate <=> ATP + H2O + 3 H+  (default)
   Genes: I6I73_02355 or I6I73_02385
   MetaNetX MNXR96136

422. Beta Alanine transport in via proton symport
   Beta-Alanine (ala_B_e) + H+ (h_e) => Beta-Alanine (ala_B_c) + H+ (h_c)  (default)
   Genes: I6I73_02785
   Rhea 29459, 29460; MetaNetX MNXR96212

423. Beta-alanine transport via diffusion (extracellular to periplasm)
   Beta-Alanine (ala_B_e) <=> Beta-Alanine (ala_B_p)  (default)
   MetaNetX MNXR95682

424. Beta-alanine transport in via proton symport (periplasm)
   Beta-Alanine (ala_B_p) + H+ (h_p) => Beta-Alanine (ala_B_c) + H+ (h_c)  (default)
   Genes: I6I73_02785
   Rhea 29459, 29460; MetaNetX MNXR96212

425. BEF
   Betaine aldehyde + FAD + H2O => FADH2 + Glycine betaine + 3 H+  (default)
   Genes: I6I73_08080

426. Glycine betaine transport via proton antiport (periplasm)
   Glycine betaine (glyb_c) + H+ (h_p) => Glycine betaine (glyb_p) + H+ (h_c)  (default)
   Genes: I6I73_06045

427. Glycine betaine transport via ABC system (periplasm)
   ATP + Glycine betaine + H2O => ADP + Glycine betaine + H+ + Phosphate  (default)
   Genes: I6I73_00480
   Rhea 32783, 32784; MetaNetX MNXR100314

428. Glycine betaine transport via diffusion (extracellular to periplasm)
   Glycine betaine (glyb_e) <=> Glycine betaine (glyb_p)  (default)
   Rhea 28943, 28944; MetaNetX MNXR100317

429. Transport of (r)-3-hydroxybutanoate [extraorganism-cytosol](passive)
   (R)-3-Hydroxybutanoate (bhb_p) + H+ (h_p) => (R)-3-Hydroxybutanoate (bhb_c) + H+ (h_c)  (default)
   Genes: I6I73_03305
   MetaNetX MNXR96249

430. MCBTS3
   ATP + (R)-3-Hydroxybutanoate + 2 L-Lysine + 2 NADP+ + 3.5 O2 + Octanoyl-CoA (n-C8:0CoA) + Salicylate + L-Serine => ADP + Carboxymycobactin T (R=8 carbon, final carbon is carboxyl group) + CO2 + CoA + 5 H2O + 4 H+ + 2 NADPH + Phosphate  (default)
   Genes: I6I73_09405
   MetaNetX MNXR101410

431. CMCBTFL
   Carboxymycobactin T (R=8 carbon, final carbon is carboxyl group) + Iron (Fe3+) => Iron(III) chelated carboxymycobactin T (R=8 carbon, final carbon is carboxyl group) + 2 H+  (default)
   Genes: I6I73_02150 and I6I73_06235 and I6I73_06240
   MetaNetX MNXR96798

432. CMCBTFU
   Iron(III) chelated carboxymycobactin T (R=8 carbon, final carbon is carboxyl group) + 2 H+ => Carboxymycobactin T (R=8 carbon, final carbon is carboxyl group) + Iron (Fe3+)  (default)
   Genes: I6I73_02150 and I6I73_06235 and I6I73_06240
   MetaNetX MNXR96799

433. Carboxymycobactin secretion  to periplasm
   Carboxymycobactin T (R=8 carbon, final carbon is carboxyl group) (cmcbtt_c) + H+ (h_p) => Carboxymycobactin T (R=8 carbon, final carbon is carboxyl group) (cmcbtt_p) + H+ (h_c)  (default)

434. Carboxymycobactin secretion  to extracellular
   Carboxymycobactin T (R=8 carbon, final carbon is carboxyl group) (cmcbtt_p) + H+ (h_p) => Carboxymycobactin T (R=8 carbon, final carbon is carboxyl group) (cmcbtt_e) + H+ (h_c)  (default)

435. Ferric iron uptake, plasma membrane
   Iron (Fe3+) (fe3_e) <=> Iron (Fe3+) (fe3_c)  (default)
   Genes: I6I73_03200 or (I6I73_03195 and I6I73_00620)
   Rhea 34971, 34972; MetaNetX MNXR99522

436. R 3 Hydroxy acid transport diffusion C40   periplasm
   (R)-3-Hydroxybutanoate (bhb_p) <=> (R)-3-Hydroxybutanoate (bhb_c)  (default)

437. BMNt
   Bimane (bmn_c) <=> Bimane (bmn_e)  (default)
   MetaNetX MNXR96313

438. 3',5'-bisphosphate nucleotidase, EC 3.1.3.7, 3.1.3.97
   H2O + Adenosine 3',5'-bisphosphate => AMP + Phosphate  (default)
   Genes: I6I73_03750
   Rhea 10040, 10041; KEGG R00188; MetaNetX MNXR96321

439. R R  butanediol transport
   R R 2 3 Butanediol (btd_RR_c) <=> R R 2 3 Butanediol (btd_RR_e)  (default)
   MetaNetX MNXR96329

440. Butyrate transport via diffusion (extracellular to periplasm)
   Butyrate (n-C4:0) (but_e) <=> Butyrate (n-C4:0) (but_p)  (default)
   MetaNetX MNXR96352

441. Butyrate transport via proton symport, reversible (periplasm)
   Butyrate (n-C4:0) (but_p) + H+ (h_p) => Butyrate (n-C4:0) (but_c) + H+ (h_c)  (default)
   Genes: I6I73_03810
   MetaNetX MNXR96353

442. Butyrate transport via sodium symport (periplasm)
   Butyrate (n-C4:0) (but_p) + Sodium (na1_p) => Butyrate (n-C4:0) (but_c) + Sodium (na1_c)  (default)
   Genes: I6I73_03810
   MetaNetX MNXR96354

443. Benzoate transport (diffusion)
   Benzoate (bz_e) <=> Benzoate (bz_c)  (default)
   Genes: none (spontaneous)
   Rhea 32811, 32812; MetaNetX MNXR96370